NMDA receptor complex, GluN1-GluN2B
Organism: Mus musculus
Complex Portal accession: CPX-291
Also called: N-methyl-D-aspartate receptor complex, GluN1-GluN2B; Glutamate NMDA receptor; GRIN1/GRIN2B; NMDA receptor complex, GluN1/2B
Assembly: Heterotetramer

Voltage-gated ion channel of the ionotrophic glutamate receptor (iGluR) family that is characterised by high calcium permeability and very slow deactivation. Activated by simultaneous binding of glycine to GluN1 and L-glutamate to GluN2. Blocked by physiological concentrations of extracellular magnesium which is released by membrane depolarization. Predominantly post-synaptic receptor that mediates mostly the late/slow phase of the majority of the fast excitatory neurotransmission in the mammalian brain where it plays a key role in synaptic plasticity, synaptogenesis, excitotoxicity, memory acquisition and learning. Combinations of different receptor isoforms and their splice variants result in formation of ion channels with distinct spatiotemporal expression patterns and pharmacological and electrophysiological properties. Replacement of one or more subunits with GluN3A (A2AIR5) or GluN3B (Q91ZU9) subunits results in relatively Ca2+-impermeable cation channels that are resistant to Mg2+.

Properties: Obligate heterotetramer formed around a central pore, with distinct domains that are arranged in parallel for all subunits. Topology of the N1/N2 units probably of 1-2-1-2 arrangement but some experiments suggest 1-1-2-2 arrangement. The GluN1 subunits occupy a proximal position, closer to the central axis of the channel pore than that of GluN2/N3 subunits. GluN1 and GluN3 bind allosteric activators glycine or D-serine and GluN2 binds allosteric activators L-glutamate or NMDA at the extracellular ligand-binding domain formed by the N1-N2/N3 heterodimers. NMDA mimicks the action of glutamate, specifically binds to GluN2 subunits and regulates the NMDA-type iGlu receptors only. Polyamines act as allosteric modulators by binding to the extracellular n-terminal domain (NTD). Zn2+ acts as an allosteric inhibitor by binding to the bilobed cleft of the NTD. H+ also acts as an allosteric inhibitor but its binding site remains uncertain. Mg2+ binds the "GluN2 S/L site" of the transmembrane domain.

Gene Ontology: N-methyl-D-aspartate selective glutamate receptor activity (GO:0004972); postsynaptic membrane (GO:0045211); extracellular-glutamate-gated ion channel activity (GO:0005234); voltage-gated cation channel activity (GO:0022843); glycine binding (GO:0016594); glutamate binding (GO:0016595); calcium ion binding (GO:0005509); ionotropic glutamate receptor signaling pathway (GO:0035235); regulation of neuronal synaptic plasticity (GO:0048168); positive regulation of synaptic transmission, glutamatergic (GO:0051968); cation transmembrane transport (GO:0098655); regulation of cation transmembrane transport (GO:1904062); positive regulation of excitatory postsynaptic membrane potential (GO:2000463); N-methyl-D-aspartate selective glutamate receptor complex (GO:0017146); zinc ion binding (GO:0008270); proton binding (GO:1901691); magnesium ion binding (GO:0000287); plasma membrane (GO:0005886)

Components:
Grin1 (Glutamate receptor ionotropic, NMDA 1, UniProt P35438), 2 copies
Grin2b (Glutamate receptor ionotropic, NMDA 2B, UniProt Q01097), 2 copies

Ligands: glycine (CHEBI:15428); L-glutamic acid (L-glutamate, CHEBI:16015); N-methyl-D-aspartic acid (NMDA, CHEBI:31882); D-serine (CHEBI:16523); calcium ion (Ca2+, CHEBI:29108)
Antagonists: magnesium ion (Mg2+, CHEBI:18420); zinc ion (Zn2+, CHEBI:29105); proton (H+, CHEBI:24636)
ChEMBL targets: CHEMBL3885583
Evidence: biological system reconstruction evidence based on orthology evidence used in manual assertion (ECO:0005544)
References: PMID 24386575, PMID 22246434, PMID 18184566, PMID 25556790, PMID 19793963, PMID 26282925, PMID 24876489